Organism: Streptomyces avermitilis (strain ATCC 31267 / DSM 46492 / JCM 5070 / NBRC 14893 / NCIMB 12804 / NRRL 8165 / MA-4680)

Member: Cyclic pyranopterin monophosphate synthase, gene moaC (SAV_3671), UniProt Q82H75, EC 4.6.1.17
  (8S)-3',8-cyclo-7,8-dihydroguanosine 5'-triphosphate = cyclic pyranopterin phosphate + diphosphate [RHEA:49580]
  Function: Catalyzes the conversion of (8S)-3',8-cyclo-7,8-dihydroguanosine 5'-triphosphate to cyclic pyranopterin monophosphate (cPMP).
  Evidence for the pathway: by sequence model

Pathway: molybdopterin biosynthesis (cofactor biosynthesis) in Streptomyces avermitilis (strain ATCC 31267 / DSM 46492 / JCM 5070 / NBRC 14893 / NCIMB 12804 / NRRL 8165 / MA-4680).
